probable transmembrane sensor (PA4895)

Organism: Pseudomonas aeruginosa PAO1
Location: Periplasmic
Specific function: sigma factor antagonist activity